MNXR125036: Delta(3)-Delta(2)-enoyl-CoA isomerase

Reaction: (2E)-octenoyl-CoA (MNXM1106007) = (3Z)-octenoyl-CoA (MNXM1107667)
Mass and charge balanced.
EC numbers: 5.3.3; 5.3.3.8 (Delta(3)-Delta(2)-enoyl-CoA isomerase)

The same reaction in each source database:
- MetaCyc RXN-18752: (3Z)-oct-3-enoyl-CoA <=> (2E)-oct-2-enoyl-CoA
- Rhea 46044: (3Z)-octenoyl-CoA = (2E)-octenoyl-CoA
- SABIO-RK 9702: cis-3-Octenoyl-CoA = trans-Oct-2-enoyl-CoA
- ModelSEED rxn43163: (3Z)-oct-3-enoyl-CoA = (2E)-Octenoyl-CoA
